EC 2.3.2.23: E2 ubiquitin-conjugating enzyme

Reaction catalysed:
- S-ubiquitinyl-[E1 ubiquitin-activating enzyme]-L-cysteine + [E2 ubiquitin-conjugating enzyme]-L-cysteine = [E1 ubiquitin-activating enzyme]-L-cysteine + S-ubiquitinyl-[E2 ubiquitin-conjugating enzyme]-L-cysteine
Other names: ubiquitin-carrier-protein E2; ubiquitin-conjugating enzyme E2
Comments:
- The E2 ubiquitin-conjugating enzyme acquires the activated ubquitin from the E1 ubiquitin-activating enzyme (EC 6.2.1.45) and binds it via a transthioesterification reaction to itself.
- In the human enzyme the catalytic center is located at Cys-87 where ubiquitin is bound via its C-terminal glycine in a thioester linkage.
- Formerly EC 6.3.2.19.
Class: Transferases (EC 2.-.-.-) > Acyltransferases (EC 2.3.-.-) > Aminoacyltransferases (EC 2.3.2.-)
Cofactors recorded on its proteins: Mg(2+) (5)
Pathways recorded on its proteins:
- Protein modification; protein ubiquitination (261)

Swiss-Prot proteins (263 in 68 organisms):
- Acanthamoeba polyphaga mimivirus (APMV): UBC (Q5UQC9), MIMI_L709 (Q5UQ57), MIMI_R521 (Q5UQ88), MIMI_R795 (Q5UQ40)
- African swine fever virus (isolate Pig/Kenya/KEN-50/1950) (ASFV): UBC (P0C8G3)
- African swine fever virus (isolate Tick/Malawi/Lil 20-1/1983) (ASFV): UBC (P25869)
- African swine fever virus (isolate Tick/South Africa/Pretoriuskop Pr4/1996) (ASFV): UBC (P0C8G4)
- African swine fever virus (isolate Warthog/Namibia/Wart80/1980) (ASFV): UBC (P0C8G5)
- African swine fever virus (strain Badajoz 1971 Vero-adapted) (Ba71V) (ASFV): UBC (P27949)
- Aquarana catesbeiana (American bullfrog) (Rana catesbeiana): ube2s (C1C3R6)
- Arabidopsis thaliana (Mouse-ear cress): PEX4 (Q8LGF7), UBC10 (P35133), UBC11 (P35134), UBC12 (Q9C9Y7), UBC13 (Q42541), UBC14 (P42747), UBC15 (P42743), UBC16 (Q9FWT2), UBC17 (O23239), UBC18 (Q9FMM0), UBC19 (Q9LJZ5), UBC1 (P25865), UBC20 (Q8L7T3), UBC22 (Q9FF66), UBC23 (Q9ZVX1), UBC24 (Q8VY10), UBC25 (Q9LUQ5), UBC26 (Q8GY87), UBC27 (Q9FI61), UBC28 (Q94F47), UBC29 (Q9SLE4), UBC2 (P42745), UBC30 (Q9FKT3), UBC31 (Q9C8X7), UBC32 (Q9LSP7), UBC33 (Q9FK29), UBC34 (Q9SHI7), UBC35 (Q94A97), UBC36 (Q9FZ48), UBC37 (Q941B6), UBC38 (Q9C918), UBC39 (F4HPP7), UBC3 (P42746), UBC4 (P42748), UBC5 (P42749), UBC6 (P42750), UBC7 (Q42540), UBC8 (P35131)
- Aspergillus fumigatus (strain ATCC MYA-4609 / CBS 101355 / FGSC A1100 / Af293) (Neosartorya fumigata): ubc2 (Q4WLA7)
- Aspergillus nidulans (strain FGSC A4 / ATCC 38163 / CBS 112.46 / NRRL 194 / M139) (Emericella nidulans): uvsJ (Q96UP5)
- Beauveria bassiana (strain ARSEF 2860) (White muscardine disease fungus) (Tritirachium shiotae): RAD6 (J4KQN3)
- Bos taurus (Bovine): UBE2D1 (Q2TA10), UBE2D2 (Q1RMX2), UBE2D3 (Q3ZCF7), UBE2E3 (Q2T9X7), UBE2G2 (Q17QG5), UBE2J2 (Q2TA03), UBE2L3 (Q3MHP1), UBE2L6 (A5PJC4), UBE2Q2 (Q32L27), UBE2B (Q32P99), UBE2C (Q32PA5), UBE2H (Q32LN1), UBE2K (P61085), UBE2N (Q0P5K3), UBE2S (Q1RML1), UBE2T (Q32LD2), UBE2W (A6H795)
- Branchiostoma floridae (Florida lancelet) (Amphioxus): BRAFLDRAFT_259979 (C3Z724)
- Caenorhabditis elegans: ubc-13 (Q95XX0), ubc-18 (Q21633), ubc-1 (P52478), ubc-21 (P52484), ubc-25 (Q93571), let-70 (P35129), ubc-7 (P34477), ubc-16 (Q9XWF6)
- Candida albicans (Yeast): UBC4 (P43102)
- Candida albicans (strain SC5314 / ATCC MYA-2876) (Yeast): UBC2 (O74201)
- Candida glabrata (strain ATCC 2001 / BCRC 20586 / JCM 3761 / NBRC 0622 / NRRL Y-65 / CBS 138) (Yeast) (Nakaseomyces glabratus): UBC2 (Q6FR76), UBC6 (Q6FQK7)
- Colletotrichum gloeosporioides (Anthracnose fungus) (Glomerella cingulata): UBC1 (O74196)
- Cryptococcus deneoformans (strain B-3501A) (Cryptococcus neoformans var. neoformans serotype D): UBC2 (P0CS17)
- Cryptococcus deneoformans (strain JEC21 / ATCC MYA-565) (Cryptococcus neoformans var. neoformans serotype D): UBC2 (P0CS16)
- Danio rerio (Zebrafish) (Brachydanio rerio): ube2wa (Q4VBH4), ube2wb (Q1JPX4), ube2s (Q4V908), ube2t (Q08BH7), ube2z (Q6DG60)
- Debaryomyces hansenii (strain ATCC 36239 / CBS 767 / BCRC 21394 / JCM 1990 / NBRC 0083 / IGC 2968) (Yeast) (Torulaspora hansenii): UBC2 (Q6BU36), UBC6 (Q6BYG4)
- Dictyostelium discoideum (Social amoeba): pex4 (Q86IZ3), ube2j2 (Q54LP7), DDB_G0294380 (Q54AK6), ubc2 (Q553F3), ubcB (Q94490), ube2c (Q54XS6), ube2n (Q86K32), ube2s (Q54I43), ube2w (Q55EY8)
- Drosophila ananassae (Fruit fly): GF21161 (B3MQV3)
- Drosophila erecta (Fruit fly): GG18165 (B3NWW9)
- Drosophila grimshawi (Hawaiian fruit fly) (Idiomyia grimshawi): GH12079 (B4JKB7)
- Drosophila melanogaster (Fruit fly): CG4502 (Q9VM35), Ubc10 (Q7K738), Ubc84D (P52487), eff (P25867), Ubc2 (P52485), Ubc4 (P52486), Ubc6 (P25153), vih (Q9VTY6), ben (P35128), CG8188 (Q9VX25)
- Drosophila mojavensis (Fruit fly): GI11085 (B4L7V4)
- Drosophila persimilis (Fruit fly): GL16001 (B4H9W2)
- Drosophila pseudoobscura pseudoobscura (Fruit fly): GA22810 (B5DKM4)
- Drosophila sechellia (Fruit fly): GM13299 (B4IF39)
- Drosophila simulans (Fruit fly): GD17343 (B4R6G1)
- Drosophila virilis (Fruit fly): GJ15767 (B4MA02)
- Drosophila willistoni (Fruit fly): GK16201 (B4N208)
- Drosophila yakuba (Fruit fly): GE15576 (B4Q2J2)
- Encephalitozoon cuniculi (strain GB-M1) (Microsporidian parasite): ECU01_1010 (Q8SSK3)
- Eremothecium gossypii (strain ATCC 10895 / CBS 109.51 / FGSC 9923 / NRRL Y-1056) (Yeast) (Ashbya gossypii): UBC2 (Q75EB8), UBC6 (Q74Z34)
- Fusarium solani (Filamentous fungus): UBC2 (P78717)
- Gibberella zeae (strain ATCC MYA-4620 / CBS 123657 / FGSC 9075 / NRRL 31084 / PH-1) (Wheat head blight fungus) (Fusarium graminearum): PEX4 (I1RRW0)
- Homo sapiens (Human): UBE2QL1 (A1L167), UBE2D1 (P51668), UBE2D2 (P62837), UBE2D3 (P61077), UBE2D4 (Q9Y2X8), UBE2E1 (P51965), UBE2E2 (Q96LR5), UBE2E3 (Q969T4), UBE2G1 (P62253), UBE2G2 (P60604), UBE2J1 (Q9Y385), UBE2J2 (Q8N2K1), UBE2L3 (P68036), UBE2L5 (A0A1B0GUS4), UBE2L6 (O14933), UBE2Q1 (Q7Z7E8), UBE2Q2 (Q8WVN8), CDC34 (P49427), UBE2R2 (Q712K3), UBE2A (P49459), UBE2B (P63146), UBE2C (O00762), UBE2H (P62256), UBE2K (P61086), UBE2N (P61088), UBE2S (Q16763), UBE2T (Q9NPD8), UBE2U (Q5VVX9), UBE2W (Q96B02), UBE2Z (Q9H832)
- Kluyveromyces lactis (strain ATCC 8585 / CBS 2359 / DSM 70799 / NBRC 1267 / NRRL Y-1140 / WM37) (Yeast) (Candida sphaerica): UBC2 (Q6CUD9), UBC6 (Q6CMG6)
- Komagataella pastoris (Yeast) (Pichia pastoris): PEX4 (P49428)
- Komagataella phaffii (strain GS115 / ATCC 20864) (Yeast) (Pichia pastoris): PEX4 (C4R826)
- Macaca fascicularis (Crab-eating macaque) (Cynomolgus monkey): UBE2D3 (Q4R5N4), UBE2G1 (Q4R5Y8), UBE2C (Q4R9D1), UBE2N (Q4R4I1), UBE2U (Q95LM1)
- Medicago sativa (Alfalfa): UBC2 (P35130)
- Mus musculus (Mouse): Ube2d2b (Q6ZWY6), Ube2ql1 (A0PJN4), Ube2d1 (P61080), Ube2d2 (P62838), Ube2d3 (P61079), Ube2e1 (P52482), Ube2e2 (Q91W82), Ube2e3 (P52483), Ube2g1 (P62254), Ube2g2 (P60605), Ube2j1 (Q9JJZ4), Ube2j2 (Q6P073), Ube2l3 (P68037), Ube2l6 (Q9QZU9), Ube2q1 (Q7TSS2), Ube2q2 (Q8K2Z8), Cdc34 (Q8CFI2), Ube2r2 (Q6ZWZ2), Ube2a (Q9Z255), Ube2b (P63147), Ube2c (Q9D1C1), Ube2h (P62257), Ube2k (P61087), Ube2n (P61089), Ube2s (Q921J4), Ube2t (Q9CQ37), Ube2w (Q8VDW4), Ube2z (Q3UE37)
- Mycosarcoma maydis (Corn smut fungus) (Ustilago maydis): UBC2 (Q4PFA5)
- Nematostella vectensis (Starlet sea anemone): v1g237158 (A7SE05)
- Neurospora crassa (strain ATCC 24698 / 74-OR23-1A / CBS 708.71 / DSM 1257 / FGSC 987): mus-8 (P52493)
- Ogataea parapolymorpha (strain ATCC 26012 / BCRC 20466 / JCM 22074 / NRRL Y-7560 / DL-1) (Yeast) (Hansenula polymorpha): PEX4 (W1Q6W9)
- Oryctolagus cuniculus (Rabbit): UBE2Q2 (Q7YQJ9), UBE2R2 (Q29503), UBE2B (P63148)
- Oryza sativa subsp. japonica (Rice): UBC5A (Q8S920), UBC5B (Q8S919)
- Pichia angusta (Yeast) (Hansenula polymorpha): PEX4 (O60015)
- Podospora anserina (strain S / ATCC MYA-4624 / DSM 980 / FGSC 10383) (Pleurage anserina): PEX4 (B2AXY4)
- Pongo abelii (Sumatran orangutan) (Pongo pygmaeus abelii): UBE2D3 (Q5R4V7), UBE2G2 (Q5RF84), UBE2L3 (Q5R5I4), UBE2N (Q5R7J6)
- Pyricularia oryzae (strain 70-15 / ATCC MYA-4617 / FGSC 8958) (Rice blast fungus) (Magnaporthe oryzae): UBC1 (Q9UVR2)
- Rattus norvegicus (Rat): Ube2d2b (P70711), Ube2d1 (D3ZDK2), Ube2d2 (P62839), Ube2d3 (P61078), Ube2g1 (P62255), Ube2l6 (Q4V8J2), Ube2b (P63149), Ube2n (Q9EQX9), Ube2s (B5DFI8), Ube2w (B5DEI4), Ube2z (Q3B7D1)
- Saccharomyces cerevisiae (strain ATCC 204508 / S288c) (Baker's yeast): PEX4 (P29340), UBC11 (P52492), UBC13 (P52490), UBC1 (P21734), RAD6 (P06104), CDC34 (P14682), UBC4 (P15731), UBC5 (P15732), UBC6 (P33296), UBC7 (Q02159), UBC8 (P28263)
- Schizosaccharomyces pombe (strain 972 / ATCC 24843) (Fission yeast): pex4 (Q9P6I1), ubc11 (O00103), ubc13 (O13685), ubc14 (Q9UTN8), ubc15 (Q9Y818), ubc1 (O74810), rhp6 (P23566), ubc4 (P46595), ubc6 (O42646), ubc7 (O00102), ubc8 (Q9P7R4)
- Solanum lycopersicum (Tomato) (Lycopersicon esculentum): P35135
- Spisula solidissima (Atlantic surf-clam): UBE2C (Q95044)
- Sus scrofa (Pig): UBE2D2 (Q06AA9)
- Trichoderma harzianum (Hypocrea lixii): UBC2 (Q58FS2)
- Triticum aestivum (Wheat): UBC2 (P25866), UBC4 (P16577), UBC7 (P25868)
- Trypanosoma brucei brucei (strain 927/4 GUTat10.1): PEX4 (Q57YD9)
- Xenopus laevis (African clawed frog): ube2d2 (P62840), ube2d4 (A5PKP9), ube2s-a (A1L3K1), ube2s-b (Q8AVU2), ube2s-c (Q76EZ2), ube2c (P56616), ube2t (Q7ZY08), ube2z (Q6PCF7)
- Xenopus tropicalis (Western clawed frog) (Silurana tropicalis): ube2s (Q28F89), ube2w (Q28FC1), ube2z (Q66KB0)
- Yarrowia lipolytica (strain CLIB 122 / E 150) (Yeast) (Candida lipolytica): UBC2 (Q6C093)
